# CsoR regulon

Organism: Bacillus licheniformis DSM 13
Source: RegPrecise 3
Regulator type: Transcription factor
Regulation mode: repressor
Size: 2 genes in 2 operons
Method: comparative genomics reconstruction; positions are relative to the first gene's start codon

Regulated operons:
Operon copA
  Site: ATACCTACAAGGGGTAT at -33 (score 5.2)
  copA (BLi03553): Copper-translocating P-type ATPase (EC 3.6.3.4)
Operon copZ
  Site: ATACCCTACAGGGGTAT at -65 (score 5.9)
  copZ (BLi03554): Copper insertion chaperone and transporter component

Biological process: Copper resistance
Effector: Copper ion, (Cu+)
Regulator family: CsoR
Regulator locus tag: BLi03555
Regulog: CsoR - Bacillales
